Target: CETN3
Organism: Homo sapiens
Identifier: O15182
Protein name: Centrin-3

Regulation collected from pathway and interaction resources:
1. CCP110 (Centriolar coiled-coil protein of 110 kDa) activates CETN3 [SIGNOR; PMID 16760425]
2. PCM1 (Pericentriolar material 1 protein) activates CETN3 [SIGNOR; PMID 12403812]
3. E2F4 (Transcription factor E2F4) regulates transcription of CETN3 [HTRIdb; PMID 17531812]
4. Binding partners, no direction known: IKBKG [InnateDB, Lit-BM-17; PMID 20098747]; LRIF1 [HPRD, SPIKE; PMID 16169070]; PDE6D [HPRD, SPIKE; PMID 16169070]; POC5 [HINT, HuRI, IntAct; PMID 33961781, 35271311, 35709258, 25416956, 27107012, 29892012, 31515488, 32296183]; SGSM1 [HINT, HuRI, IntAct; PMID 33961781, 25416956, 32296183]; UNC119 [HPRD, SPIKE; PMID 16169070]; XPC [BioGRID, HINT; PMID 30251372, 33961781, 34591612, 34591642]

Intercellular roles and location: intracellular